Relations between molecules in a Homo sapiens pathway from PathBank.
The pairs below are inferred automatically from reactions and complexes. Any citations are for those, not for the pair itself.

ALDOA catalyses a step that precedes the step catalysed by ALDOB [PMID 2469152, 2649152]; FBP1 [PMID 2649152, 8387495]; GAPDH [PMID 183598, 2649152, 2793178, 3170585, 3355497, 6696436 and 5 more]; TPI1 [PMID 999838, 2649152, 3355497, 6434534, 6696436, 7717389 and 2 more].
ALDOB catalyses a step that precedes the step catalysed by ALDOA [PMID 2649152]; FBP1 [PMID 2469152, 8387495]; GAPDH [PMID 183598, 2469152, 2793178, 3170585, 3355497, 6696436 and 7 more]; TPI1 [PMID 999838, 2469152, 2649152, 3355497, 6434534, 6696436 and 3 more].
BPGM catalyses a step that precedes the step catalysed by GAPDH [PMID 10714828, 15949708, 17052986]; PANK1, PGAM2; PGAM1 [PMID 254224, 15949708, 17052986, 28245076, 28245077]; PGK1 [PMID 254224, 15949708, 17052986, 18463139, 21045285, 28245076 and 1 more].
ENO1 catalyses a step that precedes the step catalysed by PCK1; PGAM2 [PMID 1369209, 2543188].
FBP1 catalyses a step that precedes the step catalysed by GPI [PMID 819039, 7989588, 8387495, 9382095, 9678974, 11371164 and 1 more].
G6PC1 catalyses a step that precedes the step catalysed by GPI, HK2, PGM1, SLC37A4.
GALM catalyses a step that precedes the step catalysed by HK2.
GAPDH catalyses a step that precedes the step catalysed by ALDOA [PMID 2649152, 3170585]; ALDOB [PMID 2469152, 3170585, 6765112, 10714828, 12626877]; BPGM [PMID 183598, 2793178, 3170585, 4555506, 5687724, 7144574 and 6 more]; LDHA; TPI1 [PMID 999838, 3170585].
GPI catalyses a step that precedes the step catalysed by G6PC1; PGM1 [PMID 2241164, 4829444, 7902568, 7989588, 8530082, 11371164 and 4 more]; SLC37A4 [PMID 7989588, 9428641, 9758626, 11371164, 13538944, 18337460 and 2 more].
HK2 catalyses a step that precedes the step catalysed by G6PC1; GPI [PMID 2241164, 8530082, 19064002]; PGM1 [PMID 1871135, 2177945, 2533352, 4829444, 7150652, 7902568 and 10 more]; SLC37A4 [PMID 1871135, 7150652, 8325892, 8786021, 9428641, 9493266 and 8 more].
LDHA catalyses a step that precedes the step catalysed by GAPDH, MDH2, MPC1; PC [PMID 6548474, 9927705, 15987839].
MDH2 catalyses a step that precedes the step catalysed by LDHA; PCK1 [PMID 2981716, 13438893, 20167786]; SLC25A11 [PMID 9933076, 14598172, 15565635].
MPC1 catalyses a step that precedes the step catalysed by PC [PMID 4822737, 4826475, 9585002, 9597748, 10229653, 11945601 and 14 more].
PANK1 catalyses a step that precedes the step catalysed by BPGM, GAPDH.
PC catalyses a step that precedes the step catalysed by MDH2 [PMID 6548474, 9933076, 15565635]; PCK1.
PCK1 catalyses a step that precedes the step catalysed by ENO1 [PMID 1369209, 2981716, 13438893]; MDH2.
PGAM1 catalyses a step that precedes the step catalysed by BPGM [PMID 254224, 15949708, 17052986, 28245076, 28245077]; PANK1, PGAM2; PGK1 [PMID 254224, 2543188, 15949708, 17052986, 18463139, 28245076 and 1 more].
PGAM2 catalyses a step that precedes the step catalysed by BPGM, PANK1, PGAM1; ENO1 [PMID 1369209, 2462567, 2543188, 2846554, 3208766, 3529090 and 6 more]; PGK1 [PMID 2543188, 18463139].
PGK1 catalyses a step that precedes the step catalysed by BPGM [PMID 254224, 8440681, 15949708, 17052986, 18463139, 21045285 and 2 more]; GAPDH [PMID 3170585, 10714828, 18463139].
PGM1 catalyses a step that precedes the step catalysed by G6PC1 [PMID 2533352, 8211187]; GPI [PMID 2241164, 4829444, 8530082, 19064002]; SLC37A4.
TPI1 catalyses a step that precedes the step catalysed by ALDOA [PMID 999838, 2649152]; ALDOB [PMID 999838, 2469152]; GAPDH [PMID 999838, 3170585].
Glyceric acid 1,3-biphosphate is consumed under control of BPGM, GAPDH.
water is consumed under control of FBP1.
hydron is consumed under control of LDHA, MDH2.
ATP is consumed under control of PC.
Each of NAD(+), NADH is consumed under control of GAPDH, LDHA, MDH2.
beta-D-glucose is consumed under control of GALM, HK2.
Each of keto-D-fructose 6-phosphate, beta-D-glucose 6-phosphate is consumed under control of GPI.
Each of GTP, carbon dioxide, GDP is consumed under control of PCK1.
D-glucopyranose 1-phosphate is consumed under control of G6PC1, PGM1.
dihydroxyacetone phosphate is consumed under control of ALDOA, ALDOB, TPI1.
keto-D-fructose 1,6-bisphosphate is consumed under control of ALDOA, FBP1; ALDOB [PMID 6765112, 12626877].
3-phosphoglyceric acid is consumed under control of BPGM, PANK1, PGAM1, PGAM2, PGK1.
glyceraldehyde 3-phosphate is consumed under control of ALDOA, ALDOB, GAPDH, TPI1.
hydrogencarbonate is consumed under control of PC [PMID 4826475, 6548474, 9585002, 9597748, 10229653, 12437512 and 4 more].
2,3-bisphospho-D-glyceric acid is consumed under control of BPGM, PGAM1.
2-phospho-D-glyceric acid is consumed under control of ENO1, PGAM2.
alpha-D-glucose is consumed under control of GALM [PMID 12753898]; HK2 [PMID 1871135, 7150652, 8325892, 8786021, 9493266, 11780755 and 3 more].
phosphoric acid is consumed under control of GAPDH.
oxaloacetic acid is consumed under control of MDH2, PCK1.
pyruvic acid is consumed under control of LDHA, PC.
D-glucopyranose is consumed under control of G6PC1 [PMID 8384451, 11946414].
D-glucopyranose 6-phosphate is consumed under control of G6PC1 [PMID 8211187]; GPI; PGM1 [PMID 2533352].
(S)-lactic acid is consumed under control of LDHA.
phosphoenolpyruvic acid is consumed under control of ENO1, PCK1.
malic acid is consumed under control of MDH2.
Glyceric acid 1,3-biphosphate is used to produce 2,3-bisphospho-D-glyceric acid, NAD(+), glyceraldehyde 3-phosphate, phosphoric acid.
water is used to produce keto-D-fructose 6-phosphate, phosphate(3-).
hydron is used to produce (S)-lactic acid, NAD(+), malic acid.
Each of ATP, hydrogencarbonate is used to produce ADP, oxaloacetic acid, phosphate(3-).
NAD(+) is used to produce Glyceric acid 1,3-biphosphate, NADH, hydron, oxaloacetic acid, pyruvic acid.
beta-D-glucose is used to produce alpha-D-glucose, beta-D-glucose 6-phosphate.
keto-D-fructose 6-phosphate is used to produce D-glucopyranose 6-phosphate, beta-D-glucose 6-phosphate.
GTP is used to produce carbon dioxide, phosphoenolpyruvic acid; GDP [PMID 8774883, 11604548, 15780592, 17097148, 17604717, 18466115 and 2 more].
D-glucopyranose 1-phosphate is used to produce D-glucopyranose, D-glucopyranose 6-phosphate.
dihydroxyacetone phosphate is used to produce glyceraldehyde 3-phosphate, keto-D-fructose 1,6-bisphosphate.
carbon dioxide is used to produce GTP, oxaloacetic acid.
keto-D-fructose 1,6-bisphosphate is used to produce dihydroxyacetone phosphate, glyceraldehyde 3-phosphate, keto-D-fructose 6-phosphate, phosphate(3-).
NADH is used to produce (S)-lactic acid, NAD(+), glyceraldehyde 3-phosphate, malic acid, phosphoric acid.
3-phosphoglyceric acid is used to produce 2,3-bisphospho-D-glyceric acid, 2-phospho-D-glyceric acid, Glyceric acid 1,3-biphosphate.
glyceraldehyde 3-phosphate is used to produce Glyceric acid 1,3-biphosphate, NADH, dihydroxyacetone phosphate, keto-D-fructose 1,6-bisphosphate.
GDP is used to produce GTP [PMID 9853756, 11752597, 17084085]; oxaloacetic acid.
beta-D-glucose 6-phosphate is used to produce keto-D-fructose 6-phosphate.
2,3-bisphospho-D-glyceric acid is used to produce 3-phosphoglyceric acid, Glyceric acid 1,3-biphosphate.
2-phospho-D-glyceric acid is used to produce 3-phosphoglyceric acid, phosphoenolpyruvic acid.
alpha-D-glucose is used to produce D-glucopyranose 6-phosphate, beta-D-glucose.
phosphoric acid is used to produce Glyceric acid 1,3-biphosphate, NADH.
oxaloacetic acid is used to produce GDP, NAD(+), carbon dioxide, malic acid, phosphoenolpyruvic acid.
pyruvic acid is used to produce (S)-lactic acid, ADP, NAD(+), oxaloacetic acid, phosphate(3-).
D-glucopyranose is used to produce D-glucopyranose 6-phosphate.
D-glucopyranose 6-phosphate is used to produce D-glucopyranose, D-glucopyranose 1-phosphate, keto-D-fructose 6-phosphate.
(S)-lactic acid is used to produce NADH, hydron, pyruvic acid.
phosphoenolpyruvic acid is used to produce 2-phospho-D-glyceric acid, GTP, oxaloacetic acid.
malic acid is used to produce NADH, hydron, oxaloacetic acid.
ALDOA controls production of dihydroxyacetone phosphate, glyceraldehyde 3-phosphate, keto-D-fructose 1,6-bisphosphate.
ALDOB controls production of dihydroxyacetone phosphate, glyceraldehyde 3-phosphate; keto-D-fructose 1,6-bisphosphate [PMID 6765112, 12626877].
BPGM controls production of 2,3-bisphospho-D-glyceric acid, 3-phosphoglyceric acid, Glyceric acid 1,3-biphosphate.
ENO1 controls production of 2-phospho-D-glyceric acid, phosphoenolpyruvic acid.
FBP1 controls production of keto-D-fructose 6-phosphate, phosphate(3-).
G6PC1 controls production of D-glucopyranose [PMID 8211187, 8407995, 9497333, 10078553, 11297555, 12370122 and 3 more]; D-glucopyranose 6-phosphate.
GALM controls production of beta-D-glucose [PMID 12753898]; alpha-D-glucose.
GAPDH controls production of Glyceric acid 1,3-biphosphate, NAD(+), NADH, glyceraldehyde 3-phosphate, phosphoric acid.
GPI controls production of D-glucopyranose 6-phosphate, beta-D-glucose 6-phosphate, keto-D-fructose 6-phosphate.
HK2 controls production of beta-D-glucose 6-phosphate; D-glucopyranose 6-phosphate [PMID 2177945, 21177945].
LDHA controls production of (S)-lactic acid, NAD(+), NADH, hydron, pyruvic acid.
MDH2 controls production of NAD(+), NADH, hydron, malic acid, oxaloacetic acid.
Each of PANK1, PGK1 controls production of Glyceric acid 1,3-biphosphate.
PC controls production of ADP, oxaloacetic acid, phosphate(3-).
PCK1 controls production of GDP, GTP, carbon dioxide, oxaloacetic acid, phosphoenolpyruvic acid.
PGAM1 controls production of 2,3-bisphospho-D-glyceric acid, 3-phosphoglyceric acid.
PGAM2 controls production of 2-phospho-D-glyceric acid, 3-phosphoglyceric acid.
PGM1 controls production of D-glucopyranose 1-phosphate; D-glucopyranose 6-phosphate [PMID 2533352].
TPI1 controls production of dihydroxyacetone phosphate, glyceraldehyde 3-phosphate.
Glyceric acid 1,3-biphosphate reacts with NADH.
water reacts with keto-D-fructose 1,6-bisphosphate.
hydron reacts with NADH, oxaloacetic acid, pyruvic acid.
ATP reacts with hydrogencarbonate, pyruvic acid.
NAD(+) reacts with (S)-lactic acid, glyceraldehyde 3-phosphate, malic acid, phosphoric acid.
GTP reacts with oxaloacetic acid.
dihydroxyacetone phosphate reacts with glyceraldehyde 3-phosphate.
carbon dioxide reacts with GDP, phosphoenolpyruvic acid.
NADH reacts with oxaloacetic acid, pyruvic acid.
3-phosphoglyceric acid reacts with phosphate(3-).
glyceraldehyde 3-phosphate reacts with phosphoric acid.
hydrogencarbonate reacts with pyruvic acid.
GDP reacts with phosphoenolpyruvic acid.
phosphate(3-) reacts with D-glucopyranose.
MPC1 controls transport of the chemical pyruvic acid.
SLC25A11 controls transport of the chemical 2-oxoglutaric acid, malic acid.
SLC37A4 controls transport of the chemical D-glucopyranose 6-phosphate.

Genes (23): ALDOA, ALDOB, BPGM, ENO1, FBP1, G6PC1, GALM, GAPDH, GPI, HK2, LDHA, MDH2, MPC1, PANK1, PC, PCK1, PGAM1, PGAM2, PGK1, PGM1, SLC25A11, SLC37A4, TPI1
Small molecules (32): (S)-lactic acid; 2,3-bisphospho-D-glyceric acid; 2-oxoglutaric acid; 2-phospho-D-glyceric acid; 3-phosphoglyceric acid; ADP; ATP; D-glucopyranose; D-glucopyranose 1-phosphate; D-glucopyranose 6-phosphate; GDP; GTP; Glyceric acid 1,3-biphosphate; NAD(+); NADH; alpha-D-glucose; beta-D-glucose; beta-D-glucose 6-phosphate; carbon dioxide; dihydroxyacetone phosphate; glyceraldehyde 3-phosphate; hydrogencarbonate; hydron; keto-D-fructose 1,6-bisphosphate; keto-D-fructose 6-phosphate; malic acid; oxaloacetic acid; phosphate(3-); phosphoenolpyruvic acid; phosphoric acid; pyruvic acid; water

Pathway: Phosphoenolpyruvate Carboxykinase Deficiency 1 (PEPCK1)